Subunit: FYN
Organism: Homo sapiens

Complexes listed under this subunit:
1. FYN, MAPT [PDB; PDB:8kdx]
2. Cd2ap-Fyn complex: FYN, CD2AP [Compleat; PMID 16628251]
3. ITGB6-FYN-FN1 complex: FN1, FYN, ITGB6 [CORUM, Compleat; PMID 12917446]
4. ITGA6-ITGB4-FYN complex: FYN, ITGB4, ITGA6 [CORUM, Compleat; PMID 11684709]
5. CD20-LCK-FYN-p75/80 complex: LCK, FYN, MS4A1 [CORUM, Compleat; PMID 7545683]
6. Slam-SAP-FynT complex: SH2D1A, FYN, SLAMF1 [Compleat, PDB; PMID 15539156; PDB:1m27]
7. FYN x2 [PDB; PDB:2mrk, PDB:4znx, PDB:4u17, PDB:3ua6, PDB:7a2j, PDB:1shf, PDB:7a2l, PDB:1g83]
8. p21(ras)GAP-Fyn-Lyn-Yes complex, thrombin stimulated: FYN, YES1, LYN, RASA1 [CORUM, Compleat; PMID 1544885]
9. CD20-LCK-LYN-FYN-p75/80 complex, (Raji human B cell line): LCK, FYN, LYN, MS4A1 [CORUM, Compleat; PMID 7545683]